Eif4g1 (MGI:MGI:2384784)
GO-CAM causal activity model. Organism: Mus musculus.

Annotated activities:
- Eif4g1 acts causally upstream of or within positive regulation of neuron differentiation (occurs in cerebral cortex) [mutant phenotype: PMID 25456498]
- Eif4g1 acts causally upstream of or within behavioral fear response [genetic interaction: PMID 24990923]
- Eif4g1 has protein binding; input Eif4e [physical interaction: PMID 17556672]
Other statements:
- Eif4g1 (located in cytoplasm) [direct assay: PMID 12388085]